Relations between molecules in a Homo sapiens pathway from INOH.
These relations were computed from reaction records, so a cited paper may support only one of the underlying steps. Where INOH names a whole class, such as kinases, every member is listed, tested or not.

RAPGEF1 changes the state of RAP1A [PMID 9560161, 10657627, 10753869, 10976102, 11114738, 11124936 and 21 more]; RAP1B [PMID 10657627, 10753869, 10976102, 11114738, 11278445, 11466412 and 19 more].
SRC changes the state of CBL [PMID 9525940, 9890970, 9988765, 10829062, 11804588, 11994282 and 18 more].
SRC controls phosphorylation of CBLB [PMID 11804588]; CBLC [PMID 11804588, 20525694, 24425877]; CBL [PMID 9525940, 9890970, 9988765, 10829062, 11804588, 11994282 and 18 more].
Found in complexes with one another: CBL, CRKL, RAPGEF1 [PMID 9546424, 11114738, 11804588].
Found in complexes with one another: CBLB, CRKL, RAPGEF1 [PMID 11804588].
Found in complexes with one another: CBLC, CRKL, RAPGEF1 [PMID 11804588].

Genes (8): CBL, CBLB, CBLC, CRKL, RAP1A, RAP1B, RAPGEF1, SRC

Pathway: Rap1 activation signaling (through cAMP, PKA, Cbl and C3G) ( GPCR Adenosine A2A receptor signaling pathway )